Organism: Homo sapiens
Type: enzyme
EC: 2.3.1.48
Location: Nucleus
General function: Involved in DNA binding
Specific function: Essential for RNA polymerase III to make a number of small nuclear and cytoplasmic RNAs, including 5S RNA, tRNA, and adenovirus-associated (VA) RNA of both cellular and viral origin. Has histone acetyltransferase activity (HAT) with unique specificity for free and nucleosomal H3. May cooperate with GTF3C5 in facilitating the recruitment of TFIIIB and RNA polymerase through direct interactions with BRF1, POLR3C and POLR3F. May be localized close to the A box.
Domains: TFIIIC_delta (PF12657), zf-TFIIIC (PF12660)

## Reactions
Acetyl-CoA+[histone] = Coenzyme A+acetyl-[histone] (experimental data)

## Associated metabolites
Acetyl-CoA; Coenzyme A

## Gene Ontology
Biological process: 5S class rRNA transcription from RNA polymerase III type 1 promoter; transcription initiation from RNA polymerase III promoter; tRNA transcription from RNA polymerase III promoter
Cellular component: transcription factor TFIIIC complex
Molecular function: enzyme activator activity; histone acetyltransferase activity; DNA binding

## References
PMID 15489334, PMID 18669648, PMID 19690332, PMID 18691976, PMID 15302935, PMID 17081983, PMID 19413330, PMID 10523658, PMID 15164053, PMID 17409385

Protein: General transcription factor 3C polypeptide 4 (gene GTF3C4, UniProt Q9UKN8, HMDBP00023, locus 9q34.13); also called TF3C-delta, TFIIIC 90 kDa subunit, TFIIIC90, Transcription factor IIIC 90 kDa subunit, Transcription factor IIIC subunit delta